Fatty acid biosynthesis (odd-chain) in Haemonchus contortus
Subsystem of Haecon_GEMv05, a genome-scale metabolic model of Haemonchus contortus. It holds 29 reactions and 1 gene.

reaction | equation | compartment | EC | gene rule | PMID
MAR02227 | [ACP] + propanoyl-CoA => CoA + propanoyl-[ACP] | cytosol | 2.3.1.85 | V3C99_017408 | -
MAR02228 | H+ + malonyl-[ACP] + propanoyl-[ACP] => [ACP] + 3-oxopentanoyl-[ACP] + CO2 | cytosol | 2.3.1.85 | V3C99_017408 | -
MAR02229 | 3-oxopentanoyl-[ACP] + H+ + NADPH => 3-hydroxypentanoyl-[ACP] + NADP+ | cytosol | 2.3.1.85 | V3C99_017408 | -
MAR02230 | 3-hydroxypentanoyl-[ACP] => (2E)-pentenoyl-[ACP] + H2O | cytosol | 2.3.1.85 | V3C99_017408 | -
MAR02231 | (2E)-pentenoyl-[ACP] + H+ + NADPH => NADP+ + pentanoyl-[ACP] | cytosol | 2.3.1.85 | V3C99_017408 | -
MAR02232 | H+ + malonyl-[ACP] + pentanoyl-[ACP] => [ACP] + 3-oxoheptanoyl-[ACP] + CO2 | cytosol | 2.3.1.85 | V3C99_017408 | -
MAR02233 | 3-oxoheptanoyl-[ACP] + H+ + NADPH => 3-hydroxyheptanoyl-[ACP] + NADP+ | cytosol | 2.3.1.85 | V3C99_017408 | -
MAR02234 | 3-hydroxyheptanoyl-[ACP] => (2E)-heptenoyl-[ACP] + H2O | cytosol | 2.3.1.85 | V3C99_017408 | -
MAR02235 | (2E)-heptenoyl-[ACP] + H+ + NADPH => heptanoyl-[ACP] + NADP+ | cytosol | 2.3.1.85 | V3C99_017408 | -
MAR02236 | H+ + heptanoyl-[ACP] + malonyl-[ACP] => [ACP] + 3-oxononanoyl-[ACP] + CO2 | cytosol | 2.3.1.85 | V3C99_017408 | -
MAR02237 | 3-oxononanoyl-[ACP] + H+ + NADPH => 3-hydroxynonanoyl-[ACP] + NADP+ | cytosol | 2.3.1.85 | V3C99_017408 | -
MAR02238 | 3-hydroxynonanoyl-[ACP] => (2E)-nonenoyl-[ACP] + H2O | cytosol | 2.3.1.85 | V3C99_017408 | -
MAR02239 | (2E)-nonenoyl-[ACP] + H+ + NADPH => NADP+ + nonanoyl-[ACP] | cytosol | 2.3.1.85 | V3C99_017408 | -
MAR02240 | H+ + malonyl-[ACP] + nonanoyl-[ACP] => [ACP] + 3-oxoundecanoyl-[ACP] + CO2 | cytosol | 2.3.1.85 | V3C99_017408 | -
MAR02241 | 3-oxoundecanoyl-[ACP] + H+ + NADPH => 3-hydroxyundecanoyl-[ACP] + NADP+ | cytosol | 2.3.1.85 | V3C99_017408 | -
MAR02242 | 3-hydroxyundecanoyl-[ACP] => (2E)-undecenoyl-[ACP] + H2O | cytosol | 2.3.1.85 | V3C99_017408 | -
MAR02243 | (2E)-undecenoyl-[ACP] + H+ + NADPH => NADP+ + undecanoyl-[ACP] | cytosol | 2.3.1.85 | V3C99_017408 | -
MAR02244 | H+ + malonyl-[ACP] + undecanoyl-[ACP] => [ACP] + 3-oxotridecanoyl-[ACP] + CO2 | cytosol | 2.3.1.85 | V3C99_017408 | -
MAR02245 | 3-oxotridecanoyl-[ACP] + H+ + NADPH => 3-hydroxytridecanoyl-[ACP] + NADP+ | cytosol | 2.3.1.85 | V3C99_017408 | -
MAR02246 | 3-hydroxytridecanoyl-[ACP] => (2E)-tridecenoyl-[ACP] + H2O | cytosol | 2.3.1.85 | V3C99_017408 | -
MAR02247 | (2E)-tridecenoyl-[ACP] + H+ + NADPH => NADP+ + tridecanoyl-[ACP] | cytosol | 2.3.1.85 | V3C99_017408 | -
MAR02249 | H+ + malonyl-[ACP] + tridecanoyl-[ACP] => [ACP] + 3-oxopentadecanoyl-[ACP] + CO2 | cytosol | 2.3.1.85 | V3C99_017408 | -
MAR02250 | 3-oxopentadecanoyl-[ACP] + H+ + NADPH => 3-hydroxypentadecanoyl-[ACP] + NADP+ | cytosol | 2.3.1.85 | V3C99_017408 | -
MAR02251 | 3-hydroxypentadecanoyl-[ACP] => (2E)-pentadecenoyl-[ACP] + H2O | cytosol | 2.3.1.85 | V3C99_017408 | -
MAR02252 | (2E)-pentadecenoyl-[ACP] + H+ + NADPH => NADP+ + pentadecanoyl-[ACP] | cytosol | 2.3.1.85 | V3C99_017408 | -
MAR02254 | H+ + malonyl-[ACP] + pentadecanoyl-[ACP] => [ACP] + 3-oxoheptadecanoyl-[ACP] + CO2 | cytosol | 2.3.1.85 | V3C99_017408 | -
MAR02255 | 3-oxoheptadecanoyl-[ACP] + H+ + NADPH => 3-hydroxyheptadecanoyl-[ACP] + NADP+ | cytosol | 2.3.1.85 | V3C99_017408 | -
MAR02256 | 3-hydroxyheptadecanoyl-[ACP] => (2E)-heptadecenoyl-[ACP] + H2O | cytosol | 2.3.1.85 | V3C99_017408 | -
MAR02257 | (2E)-heptadecenoyl-[ACP] + H+ + NADPH => heptadecanoyl-[ACP] + NADP+ | cytosol | 2.3.1.85 | V3C99_017408 | -